Organisms with evidence: Xanthomonas campestris pv. campestris, Homo sapiens, Saccharomyces cerevisiae, Carthamus tinctorius
Source: MetaCyc
The source copy stores no step order; order and directions below are inferred from shared metabolites.

Steps:
1. an acyl-CoA + sn-glycero-3-phosphocholine => a 1-acyl-sn-glycero-3-phosphocholine + coenzyme A (EC 2.3.1.-)
   enzyme: glycerophosphocholine acyltransferase, gene not recorded
2. an acyl-CoA + a 1-acyl-sn-glycero-3-phosphocholine <=> a phosphatidylcholine + coenzyme A (EC 2.3.1.23)
   enzyme: lysophosphatidylcholine acyltransferase [Xanthomonas campestris], encoded by Xc_0188 (A0A0H2X454), Xc_0238 (A0A0H2X4B4); located in inner membrane (sensu Gram-negative Bacteria)
   enzyme: 1-acylglycerophosphocholine O-acyltransferase [Homo sapiens], encoded by LPCAT4 (Q643R3); located in endoplasmic reticulum lumen
   enzyme: TAfaZzin [Saccharomyces cerevisiae], encoded by TAZ1 (YPR140W)
   enzyme: acyl-CoA:lysophosphatidylcholine acyltransferase [Carthamus tinctorius], encoded by LPCAT (W0C960)

Genes (5): Xc_0188, LPCAT4, TAZ1, Xc_0238, LPCAT

The pathway described above is: phosphatidylcholine biosynthesis VII

Identifier: PWY-7470
Pathway class: Phosphatidylcholine Biosynthesis
Expected taxonomic range: Bacteria
